Target family: NIM1 subfamily
Class: enzyme

Members:
serine/threonine-protein kinase NIM1: NIM1K (NIM1 serine/threonine protein kinase)